EC 5.1.3.2: UDP-glucose 4-epimerase (BRENDA) (part 3 of 7)
Reaction: UDP-alpha-D-glucose = UDP-alpha-D-galactose
Molecular weight in Arabidopsis thaliana: 42000 Da (nickel affinity chromatography) [D๖rmann 1996]; 40000 Da (gel filtration) [Barber 2006]; 40200 Da (gel filtration) [Barber 2006]; 40300 Da (gel filtration) [Barber 2006]; 40800 Da (gel filtration) [Barber 2006]; 41100 Da (gel filtration) [Barber 2006]; 84000 Da (Dynamic Light Scattering, calculated from the hydrodynamic radius using the default volume shape hydration model.) [Barber 2006]; 91000 Da (Dynamic Light Scattering, calculated from the hydrodynamic radius using the default volume shape hydration model.) [Barber 2006]; 98000 Da (Dynamic Light Scattering, calculated from the hydrodynamic radius using the default volume shape hydration model.) [Barber 2006]; 103000 Da (Dynamic Light Scattering, calculated from the hydrodynamic radius using the default volume shape hydration model.) [Barber 2006]
pH optimum in Arabidopsis thaliana: 7-9.5 [D๖rmann 1996]; 8.6 (assay at) [Kotake 2009]
pH range in Arabidopsis thaliana: 6-10.5 (about 65% of maximal activity at pH 6 and 10.5) [D๖rmann 1996]; 5-7 (MES buffer) [Barber 2006]; 6.5-9.5 (Tris/HCl buffer) [Barber 2006]
Temperature optimum in Arabidopsis thaliana: 30 °C [Barber 2006]; 35 °C [Barber 2006]; 40 °C [Barber 2006]
Temperature range in Arabidopsis thaliana: 30-40 °C [Barber 2006]
Cloning in Arabidopsis thaliana: expression in Escherichia coli [D๖rmann 1996]; expression in Escherichia coli and Saccharomyces cerevisiae [Barber 2006]; expression in Agrobacterium tumefaciens [Siddique 2009]; recombinant protein is expressed in Escherichia coli with C-terminal His-tag [Kotake 2009]
Purification in Arabidopsis thaliana: purification of the recombinant Arabidopsis enzyme by Ni-NTA affinity chromatography [Kotake 2009]; purification of the recombinant enzyme by Ni-NTA affinity chromatography [Kotake 2009]
Names used in Arabidopsis thaliana: Rdh1 [Wubben 2004]; UDP-D-glucose/UDP-D-galactose 4-epimerase [Barber 2006]; UGE1 [Barber 2006]; UGE2 [Barber 2006, Roesti 2007]; UGE3 [Barber 2006]; UGE4 [Barber 2006, Roesti 2007, Wang 2015]; UGE5 [Barber 2006, Roesti 2007]; UDP-glucose 4-epimerase [Roesti 2007, Siddique 2009, Kotake 2009]; UGE1:GUS [Roesti 2007]; UGE3:GUS [Roesti 2007]; AtUGE1 [Kotake 2009]; AtUGE2 [Kotake 2009]; AtUGE3 [Kotake 2009]; AtUGE4 [Kotake 2009]; AtUGE5 [Kotake 2009]; UDP-Glc 4-epimerase [Kotake 2009]; UDP-glucose 4-epimerase 4 [Wang 2015]; UGE4 (genename) [Wang 2015]

Protein in Pisum sativum: L. cv. Wando [Lake 1998]; UGE1 (B0M3E8) (UGE1 (B0M3E8): gene UGE1) [Kotake 2009]
Natural substrates and products in Pisum sativum: UDP-alpha-D-glucose <=> UDP-alpha-D-galactose [Kotake 2009]; UDP-D-glucose <=> UDP-D-galactose [Kotake 2009]; UDP-D-xylose <=> UDP-L-arabinose [Kotake 2009]; UDP-galactose <=> UDP-glucose [Kotake 2009]
Substrates and products in Pisum sativum: the bifunctional UDP-Glc 4-epimerase/UDP-Xyl 4-epimerase in the cytosol is distinct from the UDP-Xyl 4-epimerase in the Golgi apparatus, the two activities of UGE1 occur at the same catalytic site. No activity with UDP-N-acetylglucosamine or UDP-glucuronic acid, UGE1 substrate specificity, overview [Kotake 2009]; UDP-alpha-D-glucose <=> UDP-alpha-D-galactose (the apparent equilibrium constant for UDP-Gal formation from UDP-Glc is 0.24) [Kotake 2009]; UDP-D-xylose <=> UDP-L-arabinose (the apparent equilibrium constant for UDP-Ara formation from UDP-Xyl is 0.89) [Kotake 2009]; UDP-galactose <=> UDP-glucose (the apparent equilibrium constant for UDP-Gal formation from UDP-Glc is 0.24) [Kotake 2009]; UDP-L-arabinose <=> UDP-D-xylose (the apparent equilibrium constant for UDP-Ara formation from UDP-Xyl is 0.89) [Kotake 2009]
Cofactors in Pisum sativum: an NAD+ binding motif is GGXGXXG, not required for activity [Kotake 2009]
Metals and ions in Pisum sativum: Al3+ (enzyme activity is 28.6 U/mg protein at a metal concentration of 1 mM) [Kotake 2009]; Ba2+ (enzyme activity is 54.6 U/mg protein at a metal concentration of 1 mM) [Kotake 2009]; Ca2+ (enzyme activity is 47.8 U/mg protein at a metal concentration of 1 mM) [Kotake 2009]; Co2+ (enzyme activity is 44.7 U/mg protein at a metal concentration of 1 mM) [Kotake 2009]; Cu2+ (enzyme activity is 21.8 U/mg protein at a metal concentration of 1 mM) [Kotake 2009]; Fe3+ (enzyme activity is 20.3 U/mg protein at a metal concentration of 1 mM) [Kotake 2009]; Hg2+ (1 mM Hg2+ abolishes enzyme function entirely) [Kotake 2009]; Li+ (enzyme activity is 43.7 U/mg protein at a metal concentration of 1 mM) [Kotake 2009]; Mg2+ (enzyme activity is 51.5 U/mg protein at a metal concentration of 1 mM) [Kotake 2009]; Mn2+ (enzyme activity is 43.2 U/mg protein at a metal concentration of 1 mM) [Kotake 2009]; no metal ion requirement of the recombinant protein for either UDP-Glc 4-epimerase or UDP-Xyl 4-epimerase activity [Kotake 2009]; Zn2+ (enzyme activity is 17.2 U/mg protein at a metal concentration of 1 mM) [Kotake 2009]
Inhibitors (-) in Pisum sativum: Hg2+ (complete inhibition, recombinan t enzyme) [Kotake 2009]
KM in Pisum sativum: kinetic analysis [Kotake 2009]; 0.15 mM for UDP-D-xylose (pH 8.6, 25°C) [Kotake 2009]; 0.15 mM for UDP-xylose (pH 8.6, 25°C) [Kotake 2009]; 0.16 mM for UDP-L-arabinose (pH 8.6, 25°C) [Kotake 2009]; 0.29 mM for UDP-galactose (pH 8.6, 25°C) [Kotake 2009]; 0.29 mM for UDP-D-galactose (50 mM Tris-HCl buffer (pH 8.6), 0.1 mM NAD+, 1 mM UDP-sugar and enzyme) [Kotake 2009]; 0.31 mM for UDP-glucose (pH 8.6, 25°C) [Kotake 2009]; 0.31 mM for UDP-D-glucose (50 mM Tris-HCl buffer (pH 8.6), 0.1 mM NAD+, 1 mM UDP-sugar and enzyme) [Kotake 2009]
kcat in Pisum sativum: 9 s-1 for UDP-glucose (pH 8.6, 25°C) [Kotake 2009]; 17 s-1 for UDP-D-xylose (pH 8.6, 25°C) [Kotake 2009]; 17 s-1 for UDP-xylose (pH 8.6, 25°C) [Kotake 2009]; 23 s-1 for UDP-L-arabinose (pH 8.6, 25°C) [Kotake 2009]; 64 s-1 for UDP-galactose (pH 8.6, 25°C) [Kotake 2009]
kcat/KM in Pisum sativum: 28 mM-1 s-1 for UDP-glucose (pH 8.6, 25°C) [Kotake 2009]; 115 mM-1 s-1 for UDP-D-xylose (pH 8.6, 25°C) [Kotake 2009]; 115 mM-1 s-1 for UDP-xylose (pH 8.6, 25°C) [Kotake 2009]; 141 mM-1 s-1 for UDP-L-arabinose (pH 8.6, 25°C) [Kotake 2009]; 220 mM-1 s-1 for UDP-galactose (pH 8.6, 25°C) [Kotake 2009]
Specific activity in Pisum sativum: 1.7 µmol/min/mg (native protein, substrate is UDP-glucose) [Kotake 2009]; 1.7 µmol/min/mg (purified native enzyme, substrate UDP-Glc) [Kotake 2009]; 4.6 µmol/min/mg (purified recombinant detagged enzyme, substrate UDP-Glc) [Kotake 2009]; 4.6 µmol/min/mg (recombinant Pisum protein, substrate is UDP-glucose) [Kotake 2009]; 6.67 µmol/min/mg (purified native enzyme, substrate UDP-D-Xyl) [Kotake 2009]; 6.7 µmol/min/mg (purified native enzyme, substrate UDP-L-Ara) [Kotake 2009]; 16.7 µmol/min/mg (specific activity of recombinant enzyme in cell lysate after expression in Escherichia coli) [Kotake 2009]; 19.8 µmol/min/mg (native protein, substrate is UDP-galactose) [Kotake 2009]; 19.8 µmol/min/mg (purified native enzyme, substrate UDP-Gal) [Kotake 2009]; 21.1 µmol/min/mg (purified recombinant detagged enzyme, substrate UDP-L-Ara) [Kotake 2009]; 38.9 µmol/min/mg (purified recombinant detagged enzyme, substrate UDP-D-Xyl) [Kotake 2009]; 38.9 µmol/min/mg (specific activity of recombinant enzyme after purification by a DEAE-sepharose FF column) [Kotake 2009]; 49 µmol/min/mg (specific activity of recombinant enzyme after purification by a Ni-sepharose colum) [Kotake 2009]; 53.3 µmol/min/mg (purified recombinant detagged enzyme, substrate UDP-Gal) [Kotake 2009]; 53.3 µmol/min/mg (recombinant Pisum protein, substrate is UDP-galactose) [Kotake 2009]
Function in Pisum sativum: physiological function (bifunctional cytosolic UDP-glucose 4-epimerase catalyses the interconversion between UDP-D-xylose and UDP-L-arabinose in plants) [Kotake 2009]
Localisation in Pisum sativum: cytosol [Kotake 2009]; cytosol (the bifunctional UDP-Glc 4-epimerase/UDP-Xyl 4-epimerase, encoded by UGE1, in the cytosol is distinct from the UDP-Xyl 4-epimerase in the Golgi apparatus) [Kotake 2009]
Source tissue in Pisum sativum: sprout [Kotake 2009]
Subunits in Pisum sativum: x * 38994, calculation from nucleotide sequence [Lake 1998]
Molecular weight in Pisum sativum: 38994 Da (x * 38994, calculation from nucleotide sequence) [Lake 1998]; 39000 Da (native Pisum sativum enzyme determined by SDS-PAGE) [Kotake 2009]; 41000 Da (recombinant enzyme after purification and thrombin digestion) [Kotake 2009]; 56000 Da (recombinant enzyme after purification on a chelating column) [Kotake 2009]
pH optimum in Pisum sativum: 8.5-9 (recombinant enzyme) [Kotake 2009]; 8.6 (assay at) [Kotake 2009]
pH range in Pisum sativum: 8.5-9 (maximum activity of recombinant PsUGE1) [Kotake 2009]
Temperature optimum in Pisum sativum: 15 °C (recombinant enzyme) [Kotake 2009]; 15 °C (maximum activity of recombinant PsUGE1) [Kotake 2009]; 30 °C (native enzyme) [Kotake 2009]; 30 °C (maximum activity of native enzyme) [Kotake 2009]
Thermal stability in Pisum sativum: 40 °C (purified recombinant enzyme, complete inactivation above) [Kotake 2009]; 40 °C (recombinant Pisum enzyme loses both activities completely at temperatures higher than 40°C) [Kotake 2009]
Cloning in Pisum sativum: gene UGE1, DNA and amino acid sequence determination and analysis, phylogenetic analysis, expression of the enzyme fused to thioredoxin and His6 in Escherichia coli strain BL21(DE3) [Kotake 2009]; recombinant protein is expressed in Escherichia coli [Kotake 2009]
Purification in Pisum sativum: purification of the native enzyme from pea sprouts by ion exchange chromatography and gel filtration, further purification on a hydroxyapatite column, purification of recombinant enzymes by ion exchange chromatography [Kotake 2009]; recombinant fusion enzyme 2.33fold from Escherichia coli strain BL21(DE3) by nickel affinity and anion exchange chromatography, native UGE1 334fold from sprouts by ammonium sulfate fractionation and a chromatographic procedure [Kotake 2009]
Names used in Pisum sativum: PsUGE1 belongs to plant UGE I family [Kotake 2009]; PsUGE1 [Kotake 2009]; UDP-Glc 4-epimerase [Kotake 2009]; UDP-glucose 4-epimerase [Kotake 2009]; UDP-Xyl 4-epimerase [Kotake 2009]; UDP-xylose 4-epimerase [Kotake 2009]; UGE1 [Kotake 2009]

Protein in Thermotoga maritima: TM_0509 (Q9WYX9) [Shin 2015]
Natural substrates and products in Thermotoga maritima: UDP-alpha-D-glucose <=> UDP-alpha-D-galactose [Shin 2015]
Substrates and products in Thermotoga maritima: enzyme TMGalE also has an unusually high activity for epimerization of UDP-GalNAc to UDP-GlcNAc, EC 5.1.3.7. The catalytic efficiency (kcat/Km) for UDP-Gal is approximately 1.2 times higher than that for UDP-Glc, indicating that this enzyme might have a preference for UDP-Gal over UDP-Glc. The catalytic efficiencies of TMGalE for UDP-GalNAc and UDP-GlcNAc are approximately 25fold and 10fold higher than those for UDP-Gal and UDP-Glc, respectively [Shin 2015]; UDP-alpha-D-galactose <=> UDP-alpha-D-glucose [Shin 2015]; UDP-alpha-D-galactose <=> UDP-alpha-D-glucose (enzyme TMGalE has higher activity toward UDP-Gal with the 1:3 conversion ratio of UDP-Gal to UDP-Glc at equilibrium) [Shin 2015]; UDP-alpha-D-glucose <=> UDP-alpha-D-galactose (enzyme TMGalE has higher activity toward UDP-Gal with the 1:3 conversion ratio of UDP-Gal to UDP-Glc at equilibrium) [Shin 2015]; UDP-alpha-D-glucose <=> UDP-alpha-D-galactose (epimerization at 36.2% compared to the activity with UDP-alpha-D-galactose) [Shin 2015]; UDP-N-acetyl-alpha-D-galactosamine <=> UDP-N-acetyl-alpha-D-glucosamine (epimerization at 48.5% compared to the activity with UDP-alpha-D-galactose) [Shin 2015]; UDP-N-acetyl-alpha-D-glucosamine <=> UDP-N-acetyl-alpha-D-galactosamine (epimerization at 25.3% compared to the activity with UDP-alpha-D-galactose) [Shin 2015]
Cofactors in Thermotoga maritima: NAD+ (enzyme-bound, exogenous NAD+ does not appear to be a strong activator of enzyme activity, there is no significant difference in enzyme activity regardless of the presence and absence of NAD+) [Shin 2015]
Metals and ions in Thermotoga maritima: the enzyme is not specifically dependent on divalent metal ions for its catalytic activity, negligible effects by Co2+, Mn2+, Mg2+, Zn2+, Ca2+, Cu2+, Fe2+, or Ni2+ [Shin 2015]
KM in Thermotoga maritima: Michaelis-Menten kinetics [Shin 2015]; 1.06 mM for UDP-N-acetyl-alpha-D-galactosamine (pH 7.0, 80°C) [Shin 2015]; 2.4 mM for UDP-N-acetyl-alpha-D-glucosamine (pH 7.0, 80°C) [Shin 2015]; 5.53 mM for UDP-alpha-D-galactose (pH 7.0, 80°C) [Shin 2015]; 5.53 mM for UDP-alpha-D-glucose (recombinant enzyme, pH 7.0, 80°C) [Shin 2015]; 12.9 mM for UDP-alpha-D-glucose (pH 7.0, 80°C) [Shin 2015]; 12.9 mM for UDP-alpha-D-galactose (recombinant enzyme, pH 7.0, 80°C) [Shin 2015]
kcat in Thermotoga maritima: 7757 s-1 for UDP-alpha-D-galactose (pH 7.0, 80°C) [Shin 2015]; 7757 s-1 for UDP-alpha-D-glucose (recombinant enzyme, pH 7.0, 80°C) [Shin 2015]; 14677 s-1 for UDP-alpha-D-glucose (pH 7.0, 80°C) [Shin 2015]; 14677 s-1 for UDP-alpha-D-galactose (recombinant enzyme, pH 7.0, 80°C) [Shin 2015]; 27671 s-1 for UDP-N-acetyl-alpha-D-glucosamine (pH 7.0, 80°C) [Shin 2015]; 38295 s-1 for UDP-N-acetyl-alpha-D-galactosamine (pH 7.0, 80°C) [Shin 2015]
kcat/KM in Thermotoga maritima: 1134 mM-1 s-1 for UDP-alpha-D-glucose (pH 7.0, 80°C) [Shin 2015]; 1134 mM-1 s-1 for UDP-alpha-D-galactose (recombinant enzyme, pH 7.0, 80°C) [Shin 2015]; 1406 mM-1 s-1 for UDP-alpha-D-galactose (pH 7.0, 80°C) [Shin 2015]; 1406 mM-1 s-1 for UDP-alpha-D-glucose (recombinant enzyme, pH 7.0, 80°C) [Shin 2015]; 11465 mM-1 s-1 for UDP-N-acetyl-alpha-D-glucosamine (pH 7.0, 80°C) [Shin 2015]; 36120 mM-1 s-1 for UDP-N-acetyl-alpha-D-galactosamine (pH 7.0, 80°C) [Shin 2015]
Specific activity in Thermotoga maritima: 69.7 µmol/min/mg (purified recombinant enzyme, pH 7.0, 80°C, substrate UDP-glucose) [Shin 2015]; 192.4 µmol/min/mg (purified recombinant enzyme, pH 7.0, 80°C, substrate UDP-galactose) [Shin 2015]
Function in Thermotoga maritima: metabolism (the enzyme is involved in D-galactose metabolism) [Shin 2015]; dinucleotide-binding pocket in the active site, and conformational changes in the active site of TMGalE, ligand binding sites of TMGalE in complex with NAD+and UDP-Glc [Shin 2015]; physiological function (UDP-galactose 4-epimerase (GalE) catalyzes the interconversion of UDP-glucose (UDP-Glc) and UDP-galactose (UDP-Gal), which is a pivotal step in the Leloir pathway for D-galactose metabolism) [Shin 2015]
Subunits in Thermotoga maritima: homodimer (2 * 35000, SDS-PAGE) [Shin 2015]; homodimer (2 * 34899, calculated from sequence) [Shin 2015]; homodimer (2 * 35000, recombinant His6-tagged enzyme, SDS-PAGE, 2 * 34899, sequence calculation) [Shin 2015]; enzyme structure analysis, overview [Shin 2015]
Molecular weight in Thermotoga maritima: 70000 Da (gel filtration) [Shin 2015]; 70000 Da (recombinant His6-tagged enzyme, gel filtration) [Shin 2015]
pH optimum in Thermotoga maritima: 7 [Shin 2015]
pH range in Thermotoga maritima: 5-10 (over 50% of maximal activity within this range) [Shin 2015]; 5-10 (pH 5.0: about 50% of maximal activity, pH 10: about 55% of maximal activity) [Shin 2015]; 6-8 (over 95% of maximal activity within this range) [Shin 2015]
Temperature optimum in Thermotoga maritima: 80 °C [Shin 2015]
Temperature range in Thermotoga maritima: 30-100 °C (over 50% of maximal activity within this range) [Shin 2015]; 30-100 °C (30°C: 53% of the maximal activity, 100°C: 90% of maximal activity) [Shin 2015]
pI in Thermotoga maritima: 5.72 (sequence calculation) [Shin 2015]
Thermal stability in Thermotoga maritima: 70 °C (3 h, no significant decrease in activity) [Shin 2015]; 70 °C (purified recombinant His6-tagged enzyme, no significant decrease in enzyme activity after 3 h) [Shin 2015]; 80 °C (3 h, the enzyme retains more than 85% of its original activity) [Shin 2015]; 80 °C (purified recombinant His6-tagged enzyme, retains more than 85% of its original activity under standard assay conditions after 3 h) [Shin 2015]; 90 °C (40 min, almost 50% of its original activity) [Shin 2015]; 90 °C (purified recombinant His6-tagged enzyme, retains 50% of its original activity under standard assay conditions after 40 min) [Shin 2015]
Crystal structure in Thermotoga maritima: hanging drop vapor diffusion method, crystal structure of the enzyme (TMGalE) and the enzyme bound to UDP-glucose is determined at resolutions of 1.9 A and 2.0 A, respectively [Shin 2015]; purified recombinant unbound enzyme TMGalE, and TMGalE bound to UDP-Glc, X-ray diffraction structure determination and analysis at 1.9-2.0 A resolution [Shin 2015]
Cloning in Thermotoga maritima: expression in in Escherichia coli [Shin 2015]; gene galE, sequence comparisons, recombinant expression of His6-tagged enzyme in Escherichia coli strain BL21(DE3), recombinant expression in and functional complementation of enzyme-deficient Escherichia coli strain BW25113 DELTAgalE [Shin 2015]
Purification in Thermotoga maritima: recombinant His6-tagged enzyme from Escherichia coli strain BL21(DE3) by nickel affinity chromatography and gel filtration [Shin 2015]
Names used in Thermotoga maritima: GalE [Shin 2015]; cf. EC 5.1.3.7 [Shin 2015]; TM0509 [Shin 2015]; TMGalE [Shin 2015]; UDP-galactose 4-epimerase [Shin 2015]; UDP-hexose 4-epimerase [Shin 2015]

Protein in Saccharomyces cerevisiae: studied in [Fukasawa 1982, Fukasawa 1980, Carmenes 1986, Majumdar 2004, Thoden 2005, Scott 2007, Wasilenko 2006]; GAL10 (P04397) [Beerens 2015]
Reaction and mechanism in Saccharomyces cerevisiae: UDP-alpha-D-glucose = UDP-alpha-D-galactose (reaction mechanism, overview) [Beerens 2015]
Natural substrates and products in Saccharomyces cerevisiae: UDP-galactose -> UDP-glucose (Leloir pathway of D-galactose catabolism) [Scott 2007]; UDP-galactose <=> UDP-glucose (Leloir pathway of galactose metabolism) [Wasilenko 2006]; UDP-glucose <=> UDP-galactose [Beerens 2015]
Substrates and products in Saccharomyces cerevisiae: UDP-galactose -> UDP-glucose [Fukasawa 1982, Fukasawa 1980, Carmenes 1986]; UDPgalactose 4-epimerase is a bifunctional enzyme with aldose 1-epimerase activity. The epimerase and mutarotase activities are located in different regions of the epimerase holoenzyme [Majumdar 2004]; the bifunctional enzyme GAL10 also exhibits galactose mutarotase activity, EC 5.1.3.3 [Beerens 2015]
Cofactors in Saccharomyces cerevisiae: NAD+ (each dimer contains one molecule of NAD+ tightly bound) [Fukasawa 1982, Fukasawa 1980]
Inhibitors (-) in Saccharomyces cerevisiae: p-chloromercuribenzoate [Fukasawa 1982]; L-Arabinose plus UMP or UDP (inactivation due to reduction of the epimerase NAD+) [Carmenes 1986]; L-Xylose plus UMP or UDP (inactivation due to reduction of the epimerase NAD+) [Carmenes 1986]; 5'-UMP (epimerase activity is completely lost but mutarotase activity remains unaffected after treatement with 5'-UMP and L-arabinose) [Majumdar 2004]; L-arabinose (epimerase activity is completely lost but mutarotase activity remains unaffected after treatement with 5'-UMP and L-arabinose) [Majumdar 2004]
KM in Saccharomyces cerevisiae: 0.22 mM for UDPgalactose [Fukasawa 1982, Fukasawa 1980]; 0.089 mM for UDP-galactose [Scott 2007]
kcat in Saccharomyces cerevisiae: 64.8 s-1 for UDPgalactose [Fukasawa 1982, Fukasawa 1980]
Specific activity in Saccharomyces cerevisiae: 31.8 µmol/min/mg [Fukasawa 1982, Fukasawa 1980]; 1.6 µmol/min/mg (GALE activity evaluated in samples by monitoring the conversion of UDP-gal to UDP-glc. Assays stopped by the addition of 237.5 microliter of ice-cold water followed immediately by filtration through 0.2-micrometer nylon micro-spin columns (Corning) to remove proteins and particulates before high performance liquid chromatography analysis.) [Wasilenko 2006]
Function in Saccharomyces cerevisiae: evolution (UDP-Gal 4-epimerases and the other GalE-like UDP-sugar 4-epimerases belong to the short-chain dehydrogenase/reductase (SDR) superfamily of proteins. Classification of UDP-hexose 4-epimerases into three groups with distinct substrate promiscuity. Group 1 contains the 4-epimerases that exhibit a strong preference for non-acetylated substrates (such as Escherichia coli enzyme eGalE), group 2 members can epimerize both non-acetylated and N-acetylated substrates equally well (such as the human enzyme hGalE), and group 3 epimerases are very specific for N-acetylated substrates (like the WbpP from Pseudomonas aeruginosa)) [Beerens 2015]; metabolism (UDP-sugar 4-epimerase (GalE) is one of enzymes in the Leloir pathway) [Beerens 2015]; physiological function (UDP-galactose 4-epimerase is important for the biosynthesis of polysaccharide structures) [Beerens 2015]
Subunits in Saccharomyces cerevisiae: dimer (2 * 78000, SDS-PAGE) [Fukasawa 1982, Fukasawa 1980]; dimer [Scott 2007]
Molecular weight in Saccharomyces cerevisiae: 78000 Da (2 * 78000, SDS-PAGE) [Fukasawa 1982, Fukasawa 1980]; 183000-187000 Da (sucrose density gradient centrifugation, gel filtration) [Fukasawa 1982, Fukasawa 1980]
pH optimum in Saccharomyces cerevisiae: 7.3 [Fukasawa 1982]; 6.8-8 [Fukasawa 1980]
pH range in Saccharomyces cerevisiae: 6.7-8.1 (6.7: 91% of maximal activity, 8.1: 88% of maximal activity) [Fukasawa 1982]
Thermal stability in Saccharomyces cerevisiae: 30 °C (53% loss of activity within 20 min, partial protection by NAD+, up to a concentration of 7 mM) [Fukasawa 1982]; 37 °C (85% loss of activity within 20 min, partial protection by NAD+, up to a concentration of 7 mM) [Fukasawa 1982]; 25 °C (60 min, 26% loss of activity) [Fukasawa 1980]; 30 °C (53% loss of activity within 10 min, partial protection by NAD+, up to a concentration of 7 mM) [Fukasawa 1980]; 37 °C (85% loss of activity within 20 min, partial protection by NAD+, up to a concentration of 7 mM. Partial protection by addition of NAD+ up to a concentration of 1 mM) [Fukasawa 1980]
Crystal structure in Saccharomyces cerevisiae: hanging drop vapor diffusion methodthree-dimensional structure of gal10p in complex with NAD+, UDP-glucose, and beta-D-galactose is determined to 1.85 A resolution. Space group I222 with unit cell dimensions of a = 120.9 A, b = 125.2 A and c = 142.3 A. The asymmetric unit contains one monomer [Thoden 2005]
Cloning in Saccharomyces cerevisiae: overexpression in Escherichia coli [Thoden 2005]; To explore the quantitative relationship between GALE activity and galactose metabolism and sensitivity in yeast, a strain is generated in which the expression of GAL10, encoding GALE, was regulated by doxycycline. In brief, a doxycycline-repressible promoter is introduced just upstream of the GAL10 coding sequence in a strain (JFy4763) that was otherwise wild type for all Leloir pathway enzymes and that was engineered to express the appropriate doxycycline-responsive transcriptional activator and repressor protein moieties. [Wasilenko 2006]
Purification in Saccharomyces cerevisiae: recombinant enzyme [Thoden 2005]
Names used in Saccharomyces cerevisiae: Gal10p (the first and the last enzyme of the Leloir pathway, galactose mutarotase and UDP-galactose 4-epimerase, are comtained within a single polypeptide chain referred to as Gal10p) [Thoden 2005]; Gal10p [Scott 2007]; UDP-galactose 4-epimerase [Scott 2007]; GAL10 [Wasilenko 2006, Beerens 2015]; GalE [Wasilenko 2006]; UDP-galactose 4'-epimerase [Wasilenko 2006]; Galactowaldenase [Beerens 2015]; UDP-Gal 4-epimerase [Beerens 2015]; UDP-hexose 4-epimerase [Beerens 2015]; UDP-sugar 4-epimerase [Beerens 2015]; Uridine diphosphate galactose 4-epimerase [Beerens 2015]

Protein in Marinithermus hydrothermalis: studied in [Beerens 2013]; Marky_1822 (F2NQX6) [Beerens 2015]
Reaction and mechanism in Marinithermus hydrothermalis: UDP-alpha-D-glucose = UDP-alpha-D-galactose (reaction mechanism, overview) [Beerens 2015]
Natural substrates and products in Marinithermus hydrothermalis: UDP-N-acetyl-alpha-D-glucosamine -> UDP-N-acetyl-alpha-D-galactosamine [Beerens 2013]; UDP-alpha-D-glucose <=> UDP-alpha-D-galactose [Beerens 2015]
Substrates and products in Marinithermus hydrothermalis: the enzyme is active on both acetylated and non-acetylated UDP-hexoses, see for EC 5.1.3.2 [Beerens 2013]; UDP-alpha-D-glucose -> UDP-alpha-D-galactose [Beerens 2013]
KM in Marinithermus hydrothermalis: 0.146 mM for UDP-N-acetyl-alpha-D-glucosamine (pH 7.5, 45°C, mutant G118S/G119S) [Beerens 2013]; 0.243 mM for UDP-N-acetyl-alpha-D-glucosamine (pH 7.5, 45°C, mutant G118A/G119A) [Beerens 2013]; 0.316 mM for UDP-N-acetyl-alpha-D-glucosamine (pH 7.5, 45°C, mutant S279Y) [Beerens 2013]; 0.362 mM for UDP-N-acetyl-alpha-D-glucosamine (pH 7.5, 45°C, wild-type enzyme) [Beerens 2013]; 0.426 mM for UDP-N-acetyl-alpha-D-glucosamine (pH 7.5, 45°C, mutant T117S) [Beerens 2013]; 0.437 mM for UDP-N-acetyl-alpha-D-glucosamine (pH 7.5, 45°C, mutant S116A) [Beerens 2013]
kcat in Marinithermus hydrothermalis: 0.37 s-1 for UDP-N-acetyl-alpha-D-glucosamine (pH 7.5, 45°C, mutant G118A/G119A) [Beerens 2013]; 0.78 s-1 for UDP-N-acetyl-alpha-D-glucosamine (pH 7.5, 45°C, mutant G118S/G119S) [Beerens 2013]; 0.99 s-1 for UDP-N-acetyl-alpha-D-glucosamine (pH 7.5, 45°C, mutant S279Y) [Beerens 2013]; 2.32 s-1 for UDP-N-acetyl-alpha-D-glucosamine (pH 7.5, 45°C, mutant S116A) [Beerens 2013]; 2.5 s-1 for UDP-N-acetyl-alpha-D-glucosamine (pH 7.5, 45°C, mutant T117S) [Beerens 2013]; 2.62 s-1 for UDP-N-acetyl-alpha-D-glucosamine (pH 7.5, 45°C, wild-type enzyme) [Beerens 2013]
kcat/KM in Marinithermus hydrothermalis: 1.55 mM-1 s-1 for UDP-N-acetyl-alpha-D-glucosamine (pH 7.5, 45°C, mutant G118A/G119A) [Beerens 2013]; 3.13 mM-1 s-1 for UDP-N-acetyl-alpha-D-glucosamine (pH 7.5, 45°C, mutant S279Y) [Beerens 2013]; 5.39 mM-1 s-1 for UDP-N-acetyl-alpha-D-glucosamine (pH 7.5, 45°C, mutant S116A) [Beerens 2013]; 5.43 mM-1 s-1 for UDP-N-acetyl-alpha-D-glucosamine (pH 7.5, 45°C, mutant G118S/G119S) [Beerens 2013]; 5.92 mM-1 s-1 for UDP-N-acetyl-alpha-D-glucosamine (pH 7.5, 45°C, mutant T117S) [Beerens 2013]; 6.61 mM-1 s-1 for UDP-N-acetyl-alpha-D-glucosamine (pH 7.5, 45°C, wild-type enzyme) [Beerens 2013]
Function in Marinithermus hydrothermalis: evolution (UDP-hexose 4-epimerases belong to the superfamily of short-chain dehydrogenase/reductase group 2, which typically show a two-domain structure) [Beerens 2013]; structure homology modeling, overview. The Marinithermus enzyme makes use of a TxnYx3K catalytic triad rather than the usual SxnYx3K triad. The enzyme's catalytic triad contains a threonine residue (Thr117) instead of the usual serine, the gatekeeper residue is responsible for the substrate specificity, the two consecutive glycine residues, Gly118 and Gly119, are a unique feature of GalE enzymes from Thermus species and important for activity as well as affinity [Beerens 2013]; evolution (UDP-Gal 4-epimerases and the other GalE-like UDP-sugar 4-epimerases belong to the short-chain dehydrogenase/reductase (SDR) superfamily of proteins. Classification of UDP-hexose 4-epimerases into three groups with distinct substrate promiscuity. Group 1 contains the 4-epimerases that exhibit a strong preference for non-acetylated substrates (such as Escherichia coli enzyme eGalE), group 2 members can epimerize both non-acetylated and N-acetylated substrates equally well (such as the human enzyme hGalE), and group 3 epimerases are very specific for N-acetylated substrates (like the WbpP from Pseudomonas aeruginosa)) [Beerens 2015]; malfunction (the replacement of the double glycine motif, observed right next to the conserved serine/threonine (T117) that is part of the hexagonal box, by a single alanine or serine as seen in the other UDP-hexose epimerases results in a strongly reduced specific activity and turnover number) [Beerens 2015]; metabolism (UDP-sugar 4-epimerase (GalE) is one of enzymes in the Leloir pathway) [Beerens 2015]; comparison of the hexagonal box model of sugar-binding pockets of several GalE enzymes. A unique double glycine motif is observed right next to the conserved serine/threonine (T117) that is part of the hexagonal box important for substrate specificity [Beerens 2015]; physiological function (UDP-galactose 4-epimerase is important for the biosynthesis of polysaccharide structures) [Beerens 2015]
Variants in Marinithermus hydrothermalis: G118A/G119A (site-directed mutagenesis, the mutant shows highly reduced activity with UDP-N-acetylglucosamine and reduced activity with UDP-Gal, the mutant's substrate specificity is shifted toward non-acetylated substrates) [Beerens 2013]; G188S/G119S (site-directed mutagenesis, the mutant shows highly reduced activity with UDP-N-acetylglucosamine and reduced activity with UDP-Gal, the mutant's substrate specificity is shifted toward non-acetylated substrates) [Beerens 2013]; S116A (site-directed mutagenesis, the mutant shows highly reduced activity with UDP-N-acetylglucosamine and reduced activity with UDP-Gal, the mutant's substrate specificity is shifted toward non-acetylated substrates) [Beerens 2013]; S279Y (site-directed mutagenesis, the mutant shows highly reduced activity with UDP-N-acetylglucosamine and reduced activity with UDP-Gal, the mutant's substrate specificity is shifted toward non-acetylated substrates) [Beerens 2013]; T117S (site-directed mutagenesis, the mutant shows highly reduced activity with UDP-N-acetylglucosamine and reduced activity with UDP-Gal, the mutant's substrate specificity is shifted toward non-acetylated substrates) [Beerens 2013]
Subunits in Marinithermus hydrothermalis: sequence comparisons and structure homology modeling, overview. The enzyme's catalytic triad contains a threonine residue (Thr117) instead of the usual serine [Beerens 2013]
pH optimum in Marinithermus hydrothermalis: 7-7.5 [Beerens 2013]
pH range in Marinithermus hydrothermalis: 6-9 (over 50% of maximal activity at pH 6.0 and pH 9.0) [Beerens 2013]
Temperature optimum in Marinithermus hydrothermalis: 70 °C [Beerens 2013]
Thermal stability in Marinithermus hydrothermalis: 45 °C (half-life is 13.5 h) [Beerens 2013]; 60 °C (half-life is 23 min) [Beerens 2013]
Cloning in Marinithermus hydrothermalis: gene galE, functional expression of N-termminally His6-tagged enzyme in Escherichia coli strain BL21(DE3) [Beerens 2013]
Names used in Marinithermus hydrothermalis: GalE [Beerens 2013, Beerens 2015]; UDP-Glc(NAc) 4-epimerase [Beerens 2013]; UDP-Gal 4-epimerase [Beerens 2015]; UDP-hexose 4-epimerase [Beerens 2015]; UDP-sugar 4-epimerase [Beerens 2015]; Uridine diphosphate galactose 4-epimerase [Beerens 2015]

References:
[Fukasawa 1982] Fukasawa, T.; Segawa, T.; Nogi, Y. Uridine diphosphate glucose-4-epimerase and galactose-1-phosphate uridylyltransferase from Saccharomyces cerevisiae (1982), Methods Enzymol., 89, 584-592.
[Fukasawa 1980] Fukasawa, T.; Obonai, K.; Segawa, T.; Nogi, Y. The enzymes of the galactose cluster in Saccharomyces cerevisiae. II. Purification and characterization of uridine diphosphoglucose 4-epimerase (1980), J. Biol. Chem., 255, 2705-2707.
[D๖rmann 1996] D๖rmann, P.; Benning, C. Functional expression of uridine 5'-diphospho-glucose 4-epimerase (EC 5.1.3.2) from Arabidopsis thaliana in Saccharomyces cerevisiae and Escherichia coli (1996), Arch. Biochem. Biophys., 327, 27-34.
[Carmenes 1986] Carmenes, R.S.; Gascon, S.; Moreno, F. Mechanism of inactivation of UDP-glucose 4-epimerase from Saccharomyces cerevisiae by D-xylose and L-arabinose (1986), Yeast, 2, 101-108.
[Majumdar 2004] Majumdar, S.; Ghatak, J.; Mukherji, S.; Bhattacharjee, H.; Bhaduri, A. UDPgalactose 4-epimerase from Saccharomyces cerevisiae. A bifunctional enzyme with aldose 1-epimerase activity (2004), Eur. J. Biochem., 271, 753-759.
[Lake 1998] Lake, M.R.; Williamson, C.L.; Slocum, R.D. Molecular cloning and characterization of a UDP-glucose-4-epimerase gene (galE) and its expression in pea tissues (1998), Plant Physiol. Biochem., 36, 555-562.
[Thoden 2005] Thoden, J.B.; Holden, H.M. The molecular architecture of galactose mutarotase/UDP-galactose 4-epimerase from Saccharomyces cerevisiae (2005), J. Biol. Chem., 280, 21900-21907.
[Wubben 2004] Wubben, M.J.2nd.; Rodermel, S.R.; Baum, T.J. Mutation of a UDP-glucose-4-epimerase alters nematode susceptibility and ethylene responses in Arabidopsis roots (2004), Plant J., 40, 712-724.
[Scott 2007] Scott, A.; Timson, D.J. Characterization of the Saccharomyces cerevisiae galactose mutarotase/UDP-galactose 4-epimerase protein, Gal10p (2007), FEMS Yeast Res., 7, 366-371.
[Barber 2006] Barber, C.; Roesti, J.; Rawat, A.; Findlay, K.; Roberts, K.; Seifert, G.J. Distinct properties of the five UDP-D-glucose/UDP-D-galactose 4-epimerase isoforms of Arabidopsis thaliana (2006), J. Biol. Chem., 281, 17276-17285.
[Wasilenko 2006] Wasilenko, J.; Fridovich-Keil, J.L. Relationship between UDP-galactose 4-epimerase activity and galactose sensitivity in yeast (2006), J. Biol. Chem., 281, 8443-8449.
[Roesti 2007] Roesti, J.; Barton, C.J.; Albrecht, S.; Dupree, P.; Pauly, M.; Findlay, K.; Roberts, K.; Seifert, G.J. UDP-glucose 4-epimerase isoforms UGE2 and UGE4 cooperate in providing UDP-galactose for cell wall biosynthesis and growth of Arabidopsis thaliana (2007), Plant Cell, 19, 1565-1579.
[Siddique 2009] Siddique, S.; Endres, S.; Atkins, J.M.; Szakasits, D.; Wieczorek, K.; Hofmann, J.; Blaukopf, C.; Urwin, P.E.; Tenhaken, R.; Grundler, F.M.; Kreil, D.P.; Bohlmann, H. Myo-inositol oxygenase genes are involved in the development of syncytia induced by Heterodera schachtii in Arabidopsis roots (2009), New Phytol., 184, 457-472.
[Kotake 2009] Kotake, T.; Takata, R.; Verma, R.; Takaba, M.; Yamaguchi, D.; Orita, T.; Kaneko, S.; Matsuoka, K.; Koyama, T.; Reiter, W.D.; Tsumuraya, Y. Bifunctional cytosolic UDP-glucose 4-epimerases catalyse the interconversion between UDP-D-xylose and UDP-L-arabinose in plants (2009), Biochem. J., 424, 169-177.
[Beerens 2013] Beerens, K.; Soetaert, W.; Desmet, T. Characterization and mutational analysis of the UDP-Glc(NAc) 4-epimerase from Marinithermus hydrothermalis (2013), Appl. Microbiol. Biotechnol., 97, 7733-7740.
[Shin 2015] Shin, S.; Choi, J.; Di Luccio, E.; Lee, Y.; Lee, S.; Lee, S.; Lee, S.; Lee, D. The structural basis of substrate promiscuity in UDP-hexose 4-epimerase from the hyperthermophilic Eubacterium Thermotoga maritima (2015), Arch. Biochem. Biophys., 585, 39-51 .
[Beerens 2015] Beerens, K.; Soetaert, W.; Desmet, T. UDP-hexose 4-epimerases a view on structure, mechanism and substrate specificity (2015), Carbohydr. Res., 414, 8-14 .
[Wang 2015] Wang, S.; Ito, T.; Uehara, M.; Naito, S.; Takano, J. UDP-D-galactose synthesis by UDP-glucose 4-epimerase 4 is required for organization of the trans-Golgi network/early endosome in Arabidopsis thaliana root epidermal cells (2015), J. Plant Res., 128, 863-873 .